Pathway: D-ribose degradation
Organism: Psychromonas ingrahamii (strain DSM 17664 / CCUG 51855 / 37)

Class: Carbohydrate metabolism

Sub-pathway: D-ribose 5-phosphate from beta-D-ribopyranose
Step 1 of 2: D-ribose pyranase, gene rbsD (Ping_0340), UniProt A1SRU1, EC 5.4.99.62
  beta-D-ribopyranose = beta-D-ribofuranose [RHEA:25432]
  Location: Cytoplasm
  Evidence for the pathway: by sequence model
